Organism: Homo sapiens
Location: Membrane; Multi-pass membrane protein (Probable)
Specific function: Receptor-activated non-selective cation channel involved in detection of pain and possibly also in cold perception and inner ear function. Has a central role in the pain response to endogenous inflammatory mediators and to a diverse array of volatile irritants, such as mustard oil, garlic and acrolein, an irritant from tears gas and vehicule exhaust fumes. Acts also as a ionotropic cannabinoid receptor by being activated by delta(9)- tetrahydrocannabinol (THC), the psychoactive component of marijuana. Not involved in menthol sensation. May be a component for the mechanosensitive transduction channel of hair cells in inner ear, thereby participating in the perception of sounds. Probably operated by a phosphatidylinositol second messenger system
Domains: Ank (PF00023), Ion_trans (PF00520)

Associated metabolites:
Menthol (PMID 12654248, 15931068, 16829128, 11752352)

Gene Ontology:
Component: membrane; cell part
Function: transporter activity; ion transmembrane transporter activity; substrate-specific transmembrane transporter activity; transmembrane transporter activity; ion channel activity
Process: transmembrane transport; ion transport; transport; establishment of localization

References:
PMID 16421571, PMID 10066796

Protein: Transient receptor potential cation channel subfamily A member 1 (gene TRPA1, UniProt O75762, HMDBP10864, locus 8q13); also called Ankyrin-like with transmembrane domains protein 1, Transformation-sensitive protein p120